Disturbance, Lysosomal function leads to Occurrence, Ballooning degeneration (hepatocyte)
Key event relationship 844, AOP-Wiki
Upstream event: Disturbance, Lysosomal function
Downstream event: Occurrence, Ballooning degeneration (hepatocyte)

Part of:
- Phospholipase A2 (LPLA2) inhibitors leading to hepatotoxicity (AOP 130)